Reaction: L-glutamine (MNXM37) + ATP (MNXM3) + Asp-tRNA(Asn) (MNXM730169) + H2O (WATER) = ADP (MNXM40333) + L-glutamate (MNXM741173) + Asn-tRNA(Asn) (MNXM741178) + phosphate (MNXM9)
Not balanced or not checked.
Compounds:
- L-glutamine (MNXM37; chebi:58359), C5H10N2O3, charge 0, SMILES NC(=O)CC[C@H]([NH3+])C(=O)[O-]
- ATP (MNXM3; chebi:30616), C10H12N5O13P3, charge -4, SMILES NC1=NC=NC2=C1N=CN2[C@@H]1O[C@H](COP(=O)([O-])OP(=O)([O-])OP(=O)([O-])[O-])[C@@H](O)[C@H]1O
- Asp-tRNA(Asn) (MNXM730169; seedM:cpd12829)
- H2O (WATER; mnx:WATER), H2O, charge 0, SMILES [H]O[H]
- ADP (MNXM40333; chebi:456216), C10H12N5O10P2, charge -3, SMILES NC1=NC=NC2=C1N=CN2[C@@H]1O[C@H](COP(=O)([O-])OP(=O)([O-])[O-])[C@@H](O)[C@H]1O
- L-glutamate (MNXM741173; chebi:29985), C5H8NO4, charge -1, SMILES [NH3+][C@@H](CCC(=O)[O-])C(=O)[O-]
- Asn-tRNA(Asn) (MNXM741178; seedM:cpd12313)
- phosphate (MNXM9; chebi:43474), HO4P, charge -2, SMILES [H]OP(=O)([O-])[O-]

The same reaction in each source database:
- ModelSEED: ADP + Phosphate + L-Glutamate + 2 H+ + Asn-tRNA(Asn) = H2O + ATP + L-Glutamine + Asp-tRNA(Asn)

Names: Asp-tRNA(Asn):L-glutamine amido-ligase (ADP-forming); R04212; asparaginyl-tRNA synthase (glutamine-hydrolyzing)
EC numbers: 6.3.5.6 (asparaginyl-tRNA synthase (glutamine-hydrolyzing))
Source identifiers: ModelSEED rxn11595
MetaNetX MNXR153026
